Redirection of metabolic flux in Shewanella oneidensis MR-1 by CRISPRi and modular design for 5-aminolevulinic acid production
Redirection of metabolic flux in Shewanella oneidensis MR-1 by CRISPRi and modular design for 5-aminolevulinic acid production. Ying-Chen Yi, et al. Bioresour Bioprocess. 2021 Dec;8(1):13. PMC10992681, F1

Metabolic pathway and schematic diagram of 5-ALA synthesis from glucose to TCA cycle. Genes shown in red were downregulated using the CRISPRi system, while metabolites represented in yellow were analyzed by HPLC. Two important plasmids for expression of RchemA with GroESL and Glk-GalP were harboring in the genetic MR-1

Candidate Homo sapiens genes, from OCR of the figure and alias matching: GCK, MAP4K3, GALP, RGS19, SGMS1, MOB2, MOB3A, MOB3B, MOB3C, MOB4, MOB1A, MOB1B, SLC12A3, F11, PTCRA, ZNF79, TFPI, ALAS1, C5, GNAS, GNAL, F9
